hypothetical protein (PA0144)

Organism: Pseudomonas aeruginosa PAO1
Location: Unknown
General function: deoxyribonucleoside monophosphate catabolic process
Specific function: nucleoside deoxyribosyltransferase activity, deoxyribonucleoside 5'-monophosphate N-glycosidase activity

Gene Ontology:
Function: nucleoside deoxyribosyltransferase activity; deoxyribonucleoside 5'-monophosphate N-glycosidase activity
Process: deoxyribonucleoside monophosphate catabolic process